MNXR118619: reaction in the MetaNetX namespace

Reaction: Gibberellin A5 (MNXM1364244) + 2-oxoglutarate (MNXM1368744) + O2 (MNXM735438) = CO2 (MNXM13) + H(+) (MNXM1) + succinate (MNXM25) + gibberellin A6 (MNXM738061)
Mass and charge balanced.
Compounds:
- Gibberellin A5 (MNXM1364244; keggC:C11871), C19H22O5, charge 0, SMILES C=C1C[C@]23C[C@@]1(O)CC[C@H]2[C@@]12CC=C[C@](C)(C(=O)O1)[C@H]2[C@@H]3C(=O)O
- 2-oxoglutarate (MNXM1368744; chebi:16810), C5H4O5, charge -2, SMILES O=C([O-])CCC(=O)C(=O)[O-]
- O2 (MNXM735438; chebi:15379), O2, charge 0, SMILES O=O
- CO2 (MNXM13; chebi:16526), CO2, charge 0, SMILES O=C=O
- H(+) (MNXM1; mnx:PROTON), H, charge 1, SMILES [H+]
- succinate (MNXM25; chebi:30031), C4H4O4, charge -2, SMILES O=C([O-])CCC(=O)[O-]
- gibberellin A6 (MNXM738061; metacycM:CPD-15218), C19H21O6, charge -1, SMILES C=C1C[C@]23C[C@@]1(O)CC[C@H]2[C@@]12CC4OC4[C@](C)(C(=O)O1)[C@H]2[C@@H]3C(=O)[O-]
EC numbers: 1.14.11

The same reaction in each source database:
- MetaCyc RXN-14327: gibberellin A5 + dioxygen + 2-oxoglutarate => gibberellin A6 + succinate + CO2
- ModelSEED rxn42565: O2 + 2-Oxoglutarate + Gibberellin A5 = CO2 + Succinate + GA6
